A biochemical reaction

## Equation
(25R)-3alpha,7alpha,12alpha-Trihydroxy-5beta-cholestan-26-oyl-CoA + H2O + Acceptor <=> (24R,25R)-3alpha,7alpha,12alpha,24-Tetrahydroxy-5beta-cholestanoyl-CoA + Reduced acceptor

## Compounds
* H2O (C00001, H2O)
* Acceptor (C00028)
* Reduced acceptor (C00030)
* (25R)-3alpha,7alpha,12alpha-Trihydroxy-5beta-cholestan-26-oyl-CoA (C15613, C48H80N7O20P3S)
* (24R,25R)-3alpha,7alpha,12alpha,24-Tetrahydroxy-5beta-cholestanoyl-CoA (C15614, C48H80N7O21P3S)

## Substrate-product pairs
* (25R)-3alpha,7alpha,12alpha-Trihydroxy-5beta-cholestan-26-oyl-CoA / (24R,25R)-3alpha,7alpha,12alpha,24-Tetrahydroxy-5beta-cholestanoyl-CoA (RC00773)

This reaction is (25R)-3alpha,7alpha,12alpha-trihydroxy-5beta-cholestan-26-oyl-CoA:acceptor 24-oxidoreductase (24R-hydroxylating).
KEGG reaction R07374

## Enzymes
* 3alpha,7alpha,12alpha-trihydroxy-5beta-cholestanoyl-CoA 24-hydroxylase (EC 1.17.99.3)

## Cross-references
* RHEA: 15736
